Organism: Bacillus subtilis 168
Source: DBTBS 4.1

Genes
Genes Synonyms Direction Genome position Function COG ID
tetL
- 4189091..4189153

 
tetB tetA(L) - 4187681..4189057 COG2814G

Operon evidence: Northern blotting
Reference: BSORF
Comments: Northern blotting results in BSORF suggest the existence of an internal promoter in front of tetB

Promoters

Binding factor Regulation Location Absolute position Binding seq.(cis-element) Experimental evidence
SigA Promoter -45:+18 4189159..4189221 AAAGTAAAAGTTTAATCCTTAGTCTATATATAATAAGATCATATCAATCAAATGTAGGGGGAG Sakaguchi R, et al. (1988): S1

Terminator

Terminator sequence Absolute position Position from stop codon Free energy [kcal/mol] Downstream of
TGAAAGGATCAATCTTGTGAAAGTAATTCAAGGTTGATCCTTTTTTGTAAAATGA
     >>>>>>>>>>>>>>>>>    <<<<<<<<<<<<<<
4187636..4187670
11..45
-17.9
tetB

Regulated operon: tetLB
